Redox control of p53 in the transcriptional regulation of TGFB1 target genes through SMAD cooperativity
Redox control of p53 in the transcriptional regulation of TGF-β1 target genes through SMAD cooperativity. Jessica M. Overstreet, et al. Cell Signal. ;26(7):1427-1436. PMC4048950, F10

TGF-β1 receptor activation initiates both SMAD2/3 phosphorylation, via the ALK5/type I TGF-β1 receptor, as well as non-SMAD (e.g. EGFR, MAPK, c-Src) signaling cascades. These pathways have downstream consequences on gene expression (e.g. PAI-1, ECM structural elements) as well as cellular phenotypic responses (e.g., excessive matrix deposition/ fibrosis, myofibroblast induction, growth arrest). TGF-β1 stimulates ROS-dependent EGFRY845 transactivation by pp60c-src which initiates, in turn, downstream MAP kinase (e.g. ERK, p38) pathway signaling to promote a USF1 to USF2 activator switch at the PE2 site E box of the PAI-1 promoter []. TGF-β1 generation of ROS phosphorylates p53 leading to complex formation with SMAD2/3/4 and p300 on the PAI-1 promoter inducing optimal PAI-1 transcription.

Text mining of the figure suggests these Homo sapiens genes: EGFR, ATM, ATR, SMAD3, SMAD4, SMAD2, USF2
Text mining of the figure suggests these Mus musculus genes: Egfr, Src, Atm, Atr, Smad3, Smad4, Smad2, Usf2
